Oxidized-Rusticyanins (cpd27751) in ModelSEED biochemistry

formula H2CuN2R4S2, charge 2; SMILES *[NH][Cu+2]([NH]*)([S]*)[S]*

Synonyms: an oxidized rusticyanin

MetaCyc Oxidized-Rusticyanins

Formed in:
- Cytochromes-C552-Ox + Reduced-Rusticyanins <=> Cytochromes-C552-Red + Oxidized-Rusticyanins (rxn22374)
- Fe+3 [outside] + Reduced-Rusticyanins [inside] <=> Fe+2 [outside] + Oxidized-Rusticyanins [inside] (rxn42163, EC 1.16.9.1)
- Cytochrome-C-ox + Reduced-Rusticyanins <=> Cytochrome-C-red + Oxidized-Rusticyanins (rxn48582)
Consumed in:
- Fe+2 + Oxidized-Rusticyanins <=> Fe+3 + Reduced-Rusticyanins (rxn22373, EC 1.16.9.1)
- Cytochromes-C-Reduced + Oxidized-Rusticyanins <=> Cytochromes-C-Oxidized + Reduced-Rusticyanins (rxn42086)
- e- + Oxidized-Rusticyanins <=> Reduced-Rusticyanins (rxn44727)
- e- [outside] + Oxidized-Rusticyanins [inside] <=> Reduced-Rusticyanins [inside] (rxn59151)
- e- [inside] + Oxidized-Rusticyanins [outside] <=> Reduced-Rusticyanins [outside] (rxn59243)